Curated chemical-gene interactions, Comparative Toxicogenomics Database
Organism: Homo sapiens

The compound results in increased expression of mRNA:
- BCL2, CDKN1A, CYP1A1, CYP1A2, GADD45A, MDM2, UGT1A1 (PMID 23810796)

The compound results in decreased expression of mRNA:
- BAX, GSTA1, TP53 (PMID 23810796)

The compound results in increased expression of protein:
- BCL2, CDKN1A, TP53 (PMID 23810796)

The compound results in decreased activity of protein:
- SLC22A1, SLC22A2, SLC22A3 (PMID 30189235)

The compound results in increased expression of protein modified form:
- H2AX (PMID 28160022)

Interactions in context:
- CYP1A1 affects the activity of the compound (PMID 2334931)
- CYP1A2 protein results in increased metabolism of and results in increased susceptibility to the compound (PMID 28160022)
- CYP1A2 results in increased activity of the compound (PMID 2334931)
- EPS8L3 protein affects the susceptibility to the compound (PMID 19223546)
- NAT2 protein results in increased metabolism of and results in increased susceptibility to the compound (PMID 28160022)
- the compound inhibits the reaction [SLC22A1 protein results in increased import of 4-(4-(dimethylamino)styryl)-1-methylpyridinium iodide] (PMID 30189235)
- the compound inhibits the reaction [SLC22A2 protein results in increased import of 4-(4-(dimethylamino)styryl)-1-methylpyridinium iodide] (PMID 30189235)
- the compound inhibits the reaction [SLC22A3 protein results in increased import of 4-(4-(dimethylamino)styryl)-1-methylpyridinium iodide] (PMID 30189235)
- UGT1A protein affects the susceptibility to the compound (PMID 19223546)

Effects on cell and tissue processes:
- the compound results in increased DNA modification, in Hep G2 Cells (PMID 20583320)
- [the compound results in increased DNA modification] which results in increased oxidation of Purines, in Hep G2 Cells (PMID 20583320)
- [the compound results in increased DNA modification] which results in increased oxidation of Pyrimidines, in Hep G2 Cells (PMID 20583320)
- Catechin inhibits the reaction [the compound results in increased DNA modification], in Hep G2 Cells (PMID 20583320)
- Catechin inhibits the reaction [[the compound results in increased DNA modification] which results in increased oxidation of Purines], in Hep G2 Cells (PMID 20583320)
- the compound results in increased negative regulation of mitotic cell cycle, in Hep G2 Cells (PMID 23810796)

Compound: 3,4,8-trimethylimidazo(4,5-f)quinoxalin-2-amine (MeSH C045421)
